Speculative model on changes in carbon flux during P limitation in a diatom cell
The effects of phosphorus limitation on carbon metabolism in diatoms. Tore Brembu, et al. Philos Trans R Soc Lond B Biol Sci. 2017 Sep 5;372(1728):20160406. PMC5516115, Figure 1

Speculative model on changes in carbon flux during P limitation in a diatom cell. (a) P-replete condition, based on a flux balance analysis in P. tricornutum []. (b) P-limiting condition. P. tricornutum is used as a template. Arrow thickness is correlated with relative carbon flux. Red arrows indicate the main carbon flow. Box, linear pathway; circle, cycle; dashed line, transportation between different compartments. Compartments: yellow dashed compartment, separate compartment for chrysolaminarin; blue, mitochondrion; purple, peroxisome; green, chloroplast. The question mark indicates an unknown pathway. Abbreviations: 2-PG, 2-phosphoglycerate; acyl-CoA, acyl-coenzyme A; acetyl-CoA, acetyl-coenzyme A; CIT, citrate; DAG, diacylglycerol; DGDG, digalactosyldiacylglycerol; DGCC, diacylglycerylcarboxyhydroxymethylcholine; DGTA, diaclyglycerylhydroxymethyltrimethylalanine; DGTS, diacylglyceroltrimethylhomoserine; DHAP, dihydroxyacetone phosphate; ECPS, extracellular polysaccharides; F6P, fructose-6-phosphate; G3P, glyceraldehyde-3-phosphate; G6P, glucose-6-phosphate; glycerol-3P, glycerol-3-phosphate; MAL, malate; MGDG, monogalactosyldiacylglycerol; OAA, oxaloacetate; PA, phosphatidic acid; PC, phosphatidylcholine; PE, phosphatidylethanolamine; PEP, phosphoenolpyruvate; PG, phosphatidylglycerol; PI, phosphatidylinositol; PUFA, polyunsaturated fatty acids; PYR, pyruvate; R5P, ribose-5-phosphate; SUC, succinate; SQDG, sulfoquinovosyl diacylglycerol; TAG, triacylglycerol; UDP, uridine diphosphate glucose; UDP-Gal, UDP-galactose; UDP-Glc, UDP-glucose; UDP-SQ, UDP-sulfoquinovose.

Possible Homo sapiens genes, matched automatically to the figure's text: CIT, MAL, PC
